Panaxytriol
KEGG compound C16792

Properties:
  Formula: C17H26O3
  Exact mass: 278.1882
  Mol weight: 278.39

Classification:
  Phytochemical compounds > Fatty acids related compounds > Fatty acids > Polyynes

Cross-references:
  CAS: 87005-03-6
  PubChem: 96023316
  ChEBI: 80732
  KNApSAcK: C00030923
  J-GLOBAL: J38.610C
